Pathway figure: Simplified Wnt/Beta-catenin pathway
Paper: Regulation of Wnt/β-catenin signaling by posttranslational modifications. Chenxi Gao, et al. Cell Biosci. 2014;4:13-13. PMC3977945, F1
Automatic matches of the figure's words to Homo sapiens gene names (unchecked): LRP6, LRP5, APC, CTNNB1

Caption: Schematic diagram of the simplified Wnt/β-catenin pathway. Left panel: in the absence of Wnt ligand, β-catenin is sequentially phosphorylated by CK1 and GSK3 in the cytoplasmic β-catenin destruction complex. Ubiquitin E3 ligase β-TrCP recognizes phosphorylated β-catenin and promotes its ubiquitination and proteasome degradation. Right panel: Wnt/β-catenin signaling is activated by the binding of Wnt ligand to Fz receptor and LRP5/6 coreceptors, resulting in the recruitment of Dvl and destruction complex to the membrane, which inactivates destruction complex, leading to stabilization of β-catenin. Accumulated β-catenin enters nucleus and activates target gene transcription.
